# S15 regulon

Organism: Escherichia coli str. K-12 substr. MG1655
Source: RegPrecise 3
Regulator type: RNA regulatory element
Size: 1 genes in 1 operons
Method: comparative genomics reconstruction; positions are relative to the first gene's start codon

Regulated operons:
Operon rpsO
  Element: CTGGGATCGCTGAAT... at -59 (score 106.3)
  rpsO (b3165): SSU ribosomal protein S15p (S13e)

Biological process: Ribosome biogenesis
Regulator family: RF00114
Regulog: S15 - Enterobacteriales
